EPB42: innate immunity interactions
Curated in InnateDB. Organism: Homo sapiens.

EPB42 interacts with GFI1 (physical association). two hybrid, PMID 19506020